Pathway: 1-deoxy-D-xylulose 5-phosphate biosynthesis
Organism: Escherichia coli (strain 55989 / EAEC)

Class: Metabolic intermediate biosynthesis

Sub-pathway: 1-deoxy-D-xylulose 5-phosphate from D-glyceraldehyde 3-phosphate and pyruvate
Step 1 of 1: 1-deoxy-D-xylulose-5-phosphate synthase, gene dxs (EC55989_0430), UniProt B7L654, EC 2.2.1.7
  D-glyceraldehyde 3-phosphate + pyruvate + H(+) = 1-deoxy-D-xylulose 5-phosphate + CO2 [RHEA:12605]
  Cofactors: Mg(2+), thiamine diphosphate
  Function: Catalyzes the acyloin condensation reaction between C atoms 2 and 3 of pyruvate and glyceraldehyde 3-phosphate to yield 1-deoxy-D-xylulose-5-phosphate (DXP).
  Evidence for the pathway: by sequence model
